Ertapenem
KEGG drug group DG00592

## Class
  Antibacterial
  DG01710  beta-Lactam antibiotic
  DG01713  Penicillin skeleton group
  DG01458  Carbapenem

## Members
  D07908  Ertapenem (INN)
  D04049  Ertapenem sodium (USAN)  <US>

## Comment
  ATC code: J01DH03
